Pathway: acetyl-CoA biosynthesis
Organism: Treponema pallidum subsp. pallidum (strain SS14)

Class: Metabolic intermediate biosynthesis

Sub-pathway: acetyl-CoA from acetate
Step 1 of 2: Acetate kinase, gene ackA (TPASS_0476), UniProt B2S371, EC 2.7.2.1
  acetate + ATP = acetyl phosphate + ADP [RHEA:11352]
  Cofactors: Mg(2+), Mn(2+)
  Location: Cytoplasm
  Evidence for the pathway: by sequence model
